# Metabolism of xenobiotics by cytochrome P450 (pae00980)

Organism: Pseudomonas aeruginosa PAO1
Source: PAMDB

## Proteins
GSH-dependent disulfide bond oxidoreductase (yfcG, PA1033)

## Metabolites
Aldehyde; Glutathione; Halide; Hydrogen ion; NAD; NADH